Caption: Schematic illustration of tumor microenvironment in the bone. At the left side of the panel is the osteocyte and the right side is the breast cancer cell. These cells interact in a bone catabolic environment. The numbers indicate the steps of events that may happen during breast metastasis described in the review. ① The vicious cycle; cancer cells interact with monocytes to increase the osteoclast number and activity in order to release growth factors embedded in the bone. ② RANKL expressed by osteocytes and cancer cells increases the recruitment of monocytes and stimulates the osteoclast differentiation. ③ Under this condition osteocytes increase the release of Sost and DKK1 that inhibit osteoblast activity and increase the expression of RANKL. ④ Notch signaling pathway induces apoptosis in the osteocytes and increases the proliferation of cancer cells. ⑤ Osteocytes apoptosis signals promote osteoclasts for bone resorption. ⑥ eATP is hydrolyzed to adenosine through CD39/CD73 enzyme activation, and generated adenosine activates adenosine receptor in cancer cells, leading to increased proliferation, migration, and metastasis. ⑦ Extracellular adenosine increases osteoclast activity, ⑧ also promotes Treg activity, and increases immune tolerance.
Paper: Osteocytes and Bone Metastasis. Manuel A. Riquelme, et al. Front Endocrinol (Lausanne). 2020;11:567844. PMC7591672, F1
Pathway figure: Tumor microenvironment in the bone
